Transcription factor: E2F7 (E2F transcription factor 7)
Species: Homo sapiens
Database: TRRUST v2
Content: regulatory links found by sentence-based text mining and checked by hand

Repressed targets (1):
- E2F1 (E2F transcription factor 1): PMID 18202719
